EC 1.14.14.39, isoleucine N-monooxygenase (SABIO-RK enzyme)
Class: Oxidoreductases > Acting on paired donors with incorporation of molecular oxygen > With reduced flavin or flavoprotein as one donor, and incorporation of one atom of oxygen

Reactions measured:
- 2 H+ + L-Isoleucine + 2 NADPH + 2 O2 <-> 3 H2O + 2 NADP+ + CO2 + N-Hydroxy-L-isoleucine
- 2 H+ + L-Valine + 2 NADPH + 2 O2 <-> 3 H2O + 2 NADP+ + CO2 + 2-Methylpropanal oxime